A compound

Properties
* Formula: C6H6O4
* Exact mass: 142.0266
* Mol weight: 142.11

Reactions
* Catechol + Oxygen <=> this compound (R00816, EC 1.13.11.2)
* 2-Hydroxy-2,4-pentadienoate + Formate <=> this compound + H2O (R02604, EC 3.7.1.9)
* this compound + NAD+ + H2O <=> 2-Hydroxymuconate + NADH + H+ (R02762, EC 1.2.1.85)
* this compound + CO2 <=> 3-Carboxy-2-hydroxymuconate semialdehyde (R02763, EC 4.1.1.-)
* 5-Chloro-2-hydroxymuconic semialdehyde + H+ <=> this compound + Cl- (R05504, EC 1.97.1.-)

Pathways
* Chlorocyclohexane and chlorobenzene degradation (map00361)
* Benzoate degradation (map00362)
* Metabolic pathways (map01100)
* Microbial metabolism in diverse environments (map01120)
* Degradation of aromatic compounds (map01220)

Modules
* Catechol meta-cleavage, catechol => acetyl-CoA / 4-methylcatechol => propanoyl-CoA (M00569)

The compound described above: 2-Hydroxymuconate semialdehyde
KEGG compound C00682
Also called: 2-Hydroxymuconic semialdehyde; 2-Hydroxymuconate-6-semialdehyde

Cross-references
* CAS: 3270-98-2
* PubChem: 3951
